Pathway figure: Schematic overview of relationships between the ER stress pathway, autophagy, and NDRG1
Paper: The Metastasis Suppressor, N-myc Downstream-regulated Gene 1 (NDRG1), Inhibits Stress-induced Autophagy in Cancer Cells. Sumit Sahni, et al. J Biol Chem. 2014 Apr 4;289(14):9692-9709. PMC3975018, F10

Caption: Schematic overview of relationships between the ER stress pathway, autophagy, and NDRG1. Stress stimuli are known to lead to the phosphorylation of PERK and its downstream effector eIF2α, which can lead to autophagic initiation through phagophore formation. This latter process involves the conversion of LC3-I into LC3-II and its incorporation into the phagophore membrane (). Iron chelators can increase expression of the metastasis suppressor NDRG1 through HIF1α-dependent and -independent pathways (, ). The current study demonstrates that NDRG1 suppresses LC3-II expression and the formation of autophagosomes containing this latter protein. It also demonstrated that NDRG1 increases the susceptibility of the cell toward apoptosis. Thus, it is hypothesized that the NDRG1-mediated decrease in the autophagic flux results in decreased nutrient recycling that could play a role in the ability of NDRG1 to enhance apoptosis and inhibit metastasis.
